EVX2 (Homo sapiens): relations recorded in Comparative Toxicogenomics Database

EVX2 is affected by Arsenic [PMID 25304211]; aflatoxin B1 [PMID 27153756]; amosite asbestos [PMID 29626692]; benzo[a]pyrene [PMID 27901495]; bisphenol A [PMID 17706920, 25181051, 30951980, 33670352]; crocidolite asbestos [PMID 29626692].